Organism: Homo sapiens
Category: Metabolic

Summary
Metabolites of Trifluridine are predicted with biotransformer.

Proteins
Cytochrome P450 1A2 (CYP1A2, P05177)

Compounds and other labels in the diagram
Liver; Trifluridine

References
PMID 35536252

Pathway: Trifluridine Predicted Metabolism Pathway new (PW176178)